Crosstalk Between the C1 Subpopulation and EndoCs, ECs, and Macrophages
Single-cell RNA sequencing reveals the potential role of Postn(+) fibroblasts in promoting the progression of myocardial fibrosis after myocardial infarction. Wenyang Nie, et al. Sci Rep. 2025;15(NA). PMC12217889, F4

Crosstalk Between the C1 Subpopulation and EndoCs, ECs, and Macrophages. (A) Circos plots displayed the intensity and number of interactions between all fibroblast subpopulations and other cell types. (B) The expression levels of ligand-receptor pairs when all cell types acted as signal senders (top) and as signal receivers (bottom). (C) Circos plots highlighted the interaction intensity and count when C1 Postn + Fibroblasts acted as signal senders and interacted with other cell types. (D) Chord diagrams illustrated the interactions of all cell types within the CXCL signaling pathway. (E) The heatmap quantified the influence of each cell type in the CXCL signaling pathway as signal senders, receivers, or intermediaries. (F) The circos plot represented the interactions among all cell types within the Cxcl12-Ackr3 signaling pathway. (G) The differential expression of ligand Cxcl12 and receptor Ackr3 across all cell types. (H) Circos plots displayed the interaction intensity and count when ECs acted as signal receivers from other cell types. (I) Chord diagrams illustrated the interactions among all cell types in the PTN signaling pathway. (J) The heatmap evaluated the influence scores of all cell types acting as different roles within the PTN signaling pathway. (K) Expression differences of PTN-related receptor proteins across cell types in the PTN signaling pathway were analyzed. (L) All cell types interact autocrine and paracrine in the Ptn-Ncl signaling pathway. (M) Circos plots displayed the interaction intensity and count when macrophages acted as signal receivers from other cell types. (N) Chord diagrams represented the interactions of all cell types within the MDK signaling pathway. (O) The heatmaps scored the influence of all cell types in different roles within the MDK signaling pathway. (P) The circos plot showed the interactions among all cell types in the Mdk-Ncl signaling pathway. (Q) Autocrine and paracrine roles in Mdk-Lrp1 signaling in all cell types

Text mining of the figure suggests these Homo sapiens genes: CXCL12, ACKR3, PTN, MDK
